DHCR7: pathway-derived functional interactions
Reactome functional interaction network. Organism: Homo sapiens.

DHCR7 is acted on by [expression control] SREBF1.